a cis,cis-delta13,25-3-hydroxyC44:2-[acp] (cpd28395) in ModelSEED biochemistry

formula C58H108N3O10PR2S, charge 0; SMILES *[NH2+][C@@H](COP(=O)([O-])OCC(C)(C)[C@@H](O)C(=O)NCCC(=O)NCCSC(=O)C[C@H](O)CCCCCCCCC/C=C\CCCCCCCCCC/C=C\CCCCCCCCCCCCCCCCCC)C(*)=O

Synonyms: a cis,cis 13,25-3-hydroxy C44:2-[acyl-carrier-protein]; cis-cis-D13-25-3-hydroxyC44-2-ACPs

MetaCyc cis-cis-D13-25-3-hydroxyC44-2-ACPs

Formed in:
- NADPH + H+ + a cis,cis-delta13,25-3-oxo-C44:2-[acp] <=> NADP + a cis,cis-delta13,25-3-hydroxyC44:2-[acp] (rxn26588, EC 1.1.1.100)
Consumed in:
- a cis,cis-delta13,25-3-hydroxyC44:2-[acp] <=> H2O + a trans-delta2-cis,cis-delta13,25-C44:3-[acp] (rxn26613)